L-leucine biosynthesis in Prochlorococcus marinus (strain MIT 9313)

Class: Amino-acid biosynthesis

Sub-pathway: L-leucine from 3-methyl-2-oxobutanoate
Step 1 of 4: 2-isopropylmalate synthase, gene leuA (PMT_1121), UniProt Q7TUV5, EC 2.3.3.13
  3-methyl-2-oxobutanoate + acetyl-CoA + H2O = (2S)-2-isopropylmalate + CoA + H(+) [RHEA:21524]
  Cofactors: Mn(2+)
  Location: Cytoplasm
  Function: Catalyzes the condensation of the acetyl group of acetyl-CoA with 3-methyl-2-oxobutanoate (2-ketoisovalerate) to form 3-carboxy-3-hydroxy-4-methylpentanoate (2-isopropylmalate).
  Evidence for the pathway: by sequence model
Step 2 of 4: 3-isopropylmalate dehydratase large subunit, gene leuC (PMT_1844), UniProt Q7V4U5, EC 4.2.1.33
  (2R,3S)-3-isopropylmalate = (2S)-2-isopropylmalate [RHEA:32287]
  Cofactors: [4Fe-4S] cluster
  Function: Catalyzes the isomerization between 2-isopropylmalate and 3-isopropylmalate, via the formation of 2-isopropylmaleate.
  Evidence for the pathway: by sequence model
Step 3 of 4: 3-isopropylmalate dehydrogenase, gene leuB (PMT_0531), UniProt Q7V842, EC 1.1.1.85
  (2R,3S)-3-isopropylmalate + NAD(+) = 4-methyl-2-oxopentanoate + CO2 + NADH [RHEA:32271]
  Cofactors: Mg(2+), Mn(2+)
  Location: Cytoplasm
  Evidence for the pathway: by sequence model
